Pathway figure: Gastrointestinal mucosal immunity and COVID-19
Paper: Gastrointestinal mucosal immunity and COVID-19. Tsvetelina Velikova, et al. World J Gastroenterol. 2021 Aug 14;27(30):5047-5059. PMC8384742, F1
Text mining of the figure suggests these Homo sapiens genes: ACE2, TMPRSS2, GALT, CD4, IFNG, FOXP3

Caption: Nasal-, bronchial- and mucosa-associated lymphoid tissue are the first line of defense. Airborne infections usually penetrate the upper airway mucosa, where a higher viral load is found. Nasopharynx-associated lymphoid tissue is involved in the induction of the immune response against the microorganisms by promoting the differentiation and activation of immune cells such as Th1- and Th2 cells, dendritic cells, macrophages, resident microfold M cells, innate lymphoid cells, immunoglobulin (Ig)A-switched B cells, as well as immune mediators and molecules (i.e. beta-defensins, galectins, collectins, cytokines). Similar immune processes are also observed in the gut mucosa. However, the expansion of CD4+ T-helper cells, CD8+ cytotoxic T cells, and plasma cells simultaneously with the ongoing innate immune response is critical for virus elimination. Additionally, specific secretory IgA (SIgA) plays an effective role in protection against severe acute respiratory syndrome coronavirus 2 by neutralization, inhibition of adherence, and agglutination. Additionally, SIgA does not activate the classical complement cascade pathway, and thus greater anti- than proinflammatory activity. Innate immune system and some innate receptors (PAMPS, DAMPS) are not shown for simplification of the figure. ACE2: Angiotensin-converting enzyme 2; ARDS: Acute respiratory distress syndrome; BALT: Bronchial-associated lymphoid tissue; GALT: Gut-associated lymphoid tissues; GIT: Gastrointestinal tract. IFN: Interferon; Ig: Immunoglobulin; MALT: Mucosa-associated lymphoid tissue; NALT: Nasopharynx-associated lymphoid tissue; SARS-CoV-2: Severe acute respiratory syndrome coronavirus 2; TMPRSS2: Transmembrane protease/serine subfamily member 2.
